Pathway: isopentenyl diphosphate biosynthesis via DXP pathway
Organism: Haemophilus influenzae (strain PittEE)

Class: Isoprenoid biosynthesis

Sub-pathway: isopentenyl diphosphate from 1-deoxy-D-xylulose 5-phosphate
Step 1 of 6: 1-deoxy-D-xylulose 5-phosphate reductoisomerase, gene dxr (CGSHiEE_08025), UniProt A5UDR7, EC 1.1.1.267
  1-deoxy-D-xylulose 5-phosphate + NADPH + H(+) => 2-C-methyl-D-erythritol 4-phosphate + NADP(+) [RHEA:13717]
  Cofactors: Mg(2+), Mn(2+)
  Evidence for the pathway: by sequence model
Step 2 of 6: 2-C-methyl-D-erythritol 4-phosphate cytidylyltransferase, gene ispD (CGSHiEE_08815), UniProt A5UE59, EC 2.7.7.60
  2-C-methyl-D-erythritol 4-phosphate + CTP + H(+) = 4-CDP-2-C-methyl-D-erythritol + diphosphate [RHEA:13429]
  Function: Catalyzes the formation of 4-diphosphocytidyl-2-C-methyl-D-erythritol from CTP and 2-C-methyl-D-erythritol 4-phosphate (MEP).
  Evidence for the pathway: by sequence model
Step 4 of 6: 2-C-methyl-D-erythritol 2,4-cyclodiphosphate synthase, gene ispF (CGSHiEE_08820), UniProt A5UE60, EC 4.6.1.12
  4-CDP-2-C-methyl-D-erythritol 2-phosphate = 2-C-methyl-D-erythritol 2,4-cyclic diphosphate + CMP [RHEA:23864]
  Cofactors: a divalent metal cation
  Evidence for the pathway: by sequence model
Step 5 of 6: 4-hydroxy-3-methylbut-2-en-1-yl diphosphate synthase (flavodoxin), gene ispG (CGSHiEE_01170), UniProt A5UAB9, EC 1.17.7.3
  (2E)-4-hydroxy-3-methylbut-2-enyl diphosphate + oxidized [flavodoxin] + H2O + 2 H(+) = 2-C-methyl-D-erythritol 2,4-cyclic diphosphate + reduced [flavodoxin] [RHEA:43604]
  Cofactors: [4Fe-4S] cluster
  Function: Converts 2C-methyl-D-erythritol 2,4-cyclodiphosphate (ME-2,4cPP) into 1-hydroxy-2-methyl-2-(E)-butenyl 4-diphosphate.
  Evidence for the pathway: by sequence model
Step 6 of 6: 4-hydroxy-3-methylbut-2-enyl diphosphate reductase, gene ispH (CGSHiEE_06935), UniProt A5UD69, EC 1.17.7.4
  isopentenyl diphosphate + 2 oxidized [2Fe-2S]-[ferredoxin] + H2O = (2E)-4-hydroxy-3-methylbut-2-enyl diphosphate + 2 reduced [2Fe-2S]-[ferredoxin] + 2 H(+) [RHEA:24488]
  dimethylallyl diphosphate + 2 oxidized [2Fe-2S]-[ferredoxin] + H2O = (2E)-4-hydroxy-3-methylbut-2-enyl diphosphate + 2 reduced [2Fe-2S]-[ferredoxin] + 2 H(+) [RHEA:24825]
  Cofactors: [4Fe-4S] cluster
  Evidence for the pathway: by sequence model
